Lipoyl synthase, mitochondrial (LIP5, YOR196C, UniProt P32875); also called Lipoate synthase, LS, Lip-syn, Lipoic acid synthase

Organism: Saccharomyces cerevisiae S288C
EC: 2.8.1.8
Location: Mitochondrion
General function: Involved in catalytic activity
Specific function: Catalyzes the radical-mediated insertion of two sulfur atoms into the C-6 and C-8 positions of the octanoyl moiety bound to the lipoyl domains of lipoate-dependent enzymes, thereby converting the octanoylated domains into lipoylated derivatives (Probable)

Pathways
Lipoic acid metabolism (PW002499); Lipoic acid metabolism (ec00785)

Reactions
Octanoyl-[acyl-carrier protein] + S-Adenosyl-L-methionine + a sulfur donor => Lipoyl-ACP + L-Methionine + 2'-Deoxyadenosine
a sulfur donor + Protein N6-(octanoyl)lysine + S-Adenosyl-L-methionine => L-Methionine + Protein N6-(lipoyl)lysine + 2'-Deoxyadenosine

Metabolites
Sulfide; 5'-Deoxyadenosine; S-Adenosylmethionine; L-Methionine; S-Adenosyl-L-methionine; 2'-Deoxyadenosine

Gene Ontology
Function: lipoate synthase activity; catalytic activity; transferase activity; binding; metal cluster binding; iron-sulfur cluster binding; 4 iron, 4 sulfur cluster binding; transferase activity, transferring sulfur-containing groups; sulfurtransferase activity
Process: lipoic acid metabolic process; lipoic acid biosynthetic process; lipoate biosynthetic process; metabolic process; cellular metabolic process; cofactor metabolic process; coenzyme metabolic process

References
PMID 8349643, PMID 9169874, PMID 17322287, PMID 14562095, PMID 14562106, PMID 14576278, PMID 19570983